Sulfur metabolism in Pseudomonas putida
Subsystem of Nogales2020 - Genome-scale metabolic network of Pseudomonas putida (iJN1462) (BioModels BIOMD0000001093), a genome-scale metabolic model of Pseudomonas putida. It holds 11 reactions and 21 genes.
The model assigns no subsystems; reactions are grouped by the KEGG pathway of their KEGG reaction, so a group may be only a fragment of its pathway.

1. Cyanide sulfurtransferase (CYANST), EC 2.8.1.1
   Hydrogen cyanide + Thiosulfate => H+ + Sulfite + Thiocyanate  (cytosol)
   Genes: glpE or rhdA or sseA

2. Sulfite reductase (NADPH2) (SULR), EC 1.8.1.2
   5 H+ + 3 Nicotinamide adenine dinucleotide phosphate - reduced + Sulfite => 3 H2O + Hydrogen sulfide + 3 Nicotinamide adenine dinucleotide phosphate  (cytosol)
   Genes: cysI and PP_0860

3. Cysteine synthase (CYSS), EC 2.5.1.47, 2.5.1.65
   O-Acetyl-L-serine + Hydrogen sulfide => Acetate + L-Cysteine + H+  (cytosol)
   Genes: cysK or cysM

4. O-succinylhomoserine lyase (H2S) (SHSL2r), EC 2.5.1.48, 2.5.1.-
   Hydrogen sulfide + O-Succinyl-L-homoserine => H+ + L-Homocysteine + Succinate  (cytosol)
   Genes: PP_2528

5. FMNH2-dependent monooxygenase (methanesulfonate) (FDMO2), EC 1.14.14.34, 1.14.14.5
   Reduced FMN + Methanesulfonate + O2 => Formaldehyde + FMN + H2O + H+ + Sulfite  (cytosol)
   Genes: ssuD

6. Sulfate adenylyltransferase (SADT), EC 2.7.7.4
   ATP + H+ + Sulfate => Adenosine 5'-phosphosulfate + Diphosphate  (cytosol)
   Genes: cysD and cysNC

7. Adenylyl-sulfate kinase (ADSK), EC 2.7.1.25
   Adenosine 5'-phosphosulfate + ATP => ADP + H+ + 3'-Phosphoadenylyl sulfate  (cytosol)
   Genes: cysD and cysNC

8. Phosphoadenylyl-sulfate reductase (thioredoxin) (PAPSR), EC 1.8.4.8
   3'-Phosphoadenylyl sulfate + Reduced thioredoxin => 2 H+ + Adenosine 3',5'-bisphosphate + Sulfite + Oxidized thioredoxin  (cytosol)
   Genes: (cysH and trx) or (cysH and trxC) or (cysH and trxA)

9. Serine O-acetyltransferase (SERAT_copy1), EC 2.3.1.30
   Acetyl-CoA + L-Serine <=> O-Acetyl-L-serine + Coenzyme A  (cytosol)
   Genes: cysE or PP_0228

10. Taurine dioxygenase (TAUDO), EC 1.14.11.17
   2-Oxoglutarate + O2 + Taurine => Aminoacetaldehyde + CO2 + H+ + Sulfite + Succinate  (cytosol)
   Genes: atsK or PP_0169

11. Serine O-acetyltransferase (SERAT_copy2), EC 2.3.1.30
   Acetyl-CoA + L-Serine => O-Acetyl-L-serine + Coenzyme A  (cytosol)
   Genes: PP_0228 or cysE or PP_1110 or PP_3136

Genes: glpE, rhdA, sseA, cysK, cysM, ssuD, cysH, trx, trxC, trxA, cysD, cysNC, cysE, PP_0228, PP_2528, cysI, PP_0860, atsK, PP_0169, PP_1110, PP_3136